7-hydroxy-4-(trifluoromethyl)coumarin
Homo sapiens, Comparative Toxicogenomics Database, MeSH C000597192

Interactions in context:
- UGT1A10 protein results in increased glucuronidation of 7-hydroxy-4-(trifluoromethyl)coumarin (PMID 30776358)
- UGT1A6 protein results in increased glucuronidation of 7-hydroxy-4-(trifluoromethyl)coumarin (PMID 30776358)
- UGT1A7 protein results in increased glucuronidation of 7-hydroxy-4-(trifluoromethyl)coumarin (PMID 30776358)
- UGT1A8 protein results in increased glucuronidation of 7-hydroxy-4-(trifluoromethyl)coumarin (PMID 30776358)
- UGT1A9 protein results in increased glucuronidation of 7-hydroxy-4-(trifluoromethyl)coumarin (PMID 30776358)
- UGT2B15 protein results in increased glucuronidation of 7-hydroxy-4-(trifluoromethyl)coumarin (PMID 30776358)
- UGT2B4 protein results in increased glucuronidation of 7-hydroxy-4-(trifluoromethyl)coumarin (PMID 30776358)
- UGT2B7 protein results in increased glucuronidation of 7-hydroxy-4-(trifluoromethyl)coumarin (PMID 30776358)
